Pathway figure: Presumed model of water and Na+ dynamics in V
Paper: Learning from wild Vigna: how should we develop a salt-tolerant crop?. Ken Naito, et al. Breed Sci. 2025 Sep;75(4). PMC13051636, F5

Caption: Presumed model of water and Na+ dynamics in V. marina. A. Daytime: Opened stomata trigger transpiration-dependent water uptake, drawing water and Na+ into the root. But the apoplastic barrier blocks Na+ ions and let only water be transported to the leaf through xylem. In addition, the upregulated SOS2 turns SOS1 on, triggering active excretion of Na+ out of the root. B. Nighttime: Closed stomata stops transpiration-dependent water uptake. Though Na+ may passively flow into the root, the apoplastic barrier still blocks Na+. Given transpiration is stopped, the downregulated SOS2 turns SOS1 off, saving the energy cost of SOS pathway
